EC 3.3.2.10: soluble epoxide hydrolase (BRENDA) (part 22 of 26)

Variants (continued):
- D184N the mutation results in a complete loss of the phosphatase activity of sEH, the N-terminal domain has phosphatase activity, the C-terminal domain has epoxide hydrolase activity; Homo sapiens [Cronin 2008]
- D185A the mutation leads to a completely inactive sEH phosphatase, the N-terminal domain has phosphatase activity, the C-terminal domain has epoxide hydrolase activity; Homo sapiens [Cronin 2008]
- D185A the mutation results in a complete loss of the phosphatase activity of sEH, the N-terminal domain has phosphatase activity, the C-terminal domain has epoxide hydrolase activity; Homo sapiens [Cronin 2008]
- D185N the mutation reduces Vmax of the enzyme to 35% while leaving the Km unchanged, the N-terminal domain has phosphatase activity, the C-terminal domain has epoxide hydrolase activity; Homo sapiens [Cronin 2008]
- D192A (site directed mutagenesis, inactive or nearly inactive mutant); Aspergillus niger [Arand 1999]
- D192N (site directed mutagenesis, inactive or nearly inactive mutant); Aspergillus niger [Arand 1999]
- D192S (site directed mutagenesis, inactive or nearly inactive mutant); Aspergillus niger [Arand 1999]
- D333G (no activity); Rattus norvegicus [Arand 1996]
- D333N (21.5% of the activity of the wild-type enzyme with trans-stilbene oxide); Mus musculus [Pinot 1995]
- D333S (no detectable activity with trans-stilbene oxide); Mus musculus [Pinot 1995]
- D335S (hydrolase knock-out construct, the mutant enzyme displays only phosphatase activity); Mus musculus, Homo sapiens [EnayetAllah 2008]
- D335S (site-directed mutagensis, the mutant lacks epoxide hydrolase activity. The mutant looses the effects of wild-type sEH on cell growth); Homo sapiens [Oguro 2009a]
- D348A (site directed mutagenesis, inactive or nearly inactive mutant); Aspergillus niger [Arand 1999]
- D348E (site directed mutagenesis, the mutant shows 48% of wild-type enzyme activity); Aspergillus niger [Arand 1999]
- D9A (phosphatase knock-out construct, the mutant enzyme displays only hydrolase activity); Mus musculus, Homo sapiens [EnayetAllah 2008]
- D9A (site-directed mutagensis, the mutant lacks phosphatase activity. The mutant looses the effects of wild-type sEH on cell growth); Homo sapiens [Oguro 2009a]
- D9A the mutation results in a complete loss of the phosphatase activity of sEH, the N-terminal domain has phosphatase activity, the C-terminal domain has epoxide hydrolase activity; Homo sapiens [Cronin 2008]
- D9A/D335S (sEH protein with mutated phosphatase and hydrolase active sites, the mutant is inactive); Mus musculus, Homo sapiens [EnayetAllah 2008]
- D9N the mutation results in a complete loss of the phosphatase activity of sEH, the N-terminal domain has phosphatase activity, the C-terminal domain has epoxide hydrolase activity; Homo sapiens [Cronin 2008]
- E254R (the mutant is almost inactive); Homo sapiens [Nelson 2013]
- E254R/R287E (the mutation reduces the enzyme hydrolase activity); Homo sapiens [Nelson 2013]
- E404D (site-directed mutagenesis, the mutant enzyme shows unaltered enantioselectivity with stearic acid oxide substrate compared to the wild-type enzyme); Rattus norvegicus [Summerer 2002]
- E470G (a naturally occuring polymorphism, the substitutions results in an enzyme with increased epoxide hydrolase activity, the mutation is associated with with ischemic stroke risk); Homo sapiens [Iliff 2009]
- E470G (site-directed mutagenesis, the mutant shows a hydrolase/phosphatase ratio of 0.9, compared to the wild-type ratio of 1.0); Homo sapiens [Srivastava 2004]
- E88R/T102A/M368I/K398E/G412D (site-directed mutagenesis, the enantiomeric ratio of the mutant sEH is 1.43fold higher than that of the wild-type sEH, and the maximum hydrolysis rates of the variant sEH for (S)-isomer are 1.2fold higher than that of the wild-type sEH. Based on the multiple sequence alignment and comparative homology modeling, both of the wild-type and mutant sEH have a similar topology with the structurally known human sEH, and are expected to have enantioselective hydrolytic activity to racemic epoxide substrate. The wild-type catalytic activity is lower than the mutant sEH, the yield (25.1%) is low and the time required to reach 99% increases up to 180 min at 10°C, indicating that the mutant Danio rerio sEH is better biocatalyst than the wild-type one); Danio rerio [Woo 2012b]
- E88R/T102A/M368I/K398E/G412D (the variant possesses (S)-styrene oxide-preferred hydrolytic activity); Danio rerio [Woo 2012a]
- G1465A (naturally occuring mutation involved in renal cortex of Wistar-Kyoto rats); Rattus norvegicus [Wang 2010]
- G405A (naturally occuring mutation involved in renal cortex of Wistar-Kyoto rats); Rattus norvegicus [Wang 2010]
- G560A (naturally occuring mutation involved in renal cortex of Wistar-Kyoto rats); Rattus norvegicus [Wang 2010]
- G860A (the mutation is associated with ischemic stroke risk in a Chinese population showing a protective influence on ischemic stroke); Homo sapiens [Zhang 2008]
- H237N (117.2% of the activity of the wild-type enzyme with trans-stilbene oxide); Mus musculus [Pinot 1995]
- H263N (52.3% of the activity of the wild-type enzyme with trans-stilbene oxide); Mus musculus [Pinot 1995]
- H332N (3.3% of the activity of the wild-type enzyme with trans-stilbene oxide); Mus musculus [Pinot 1995]
- H332Q (strong decrease in enzymatic activity due to a change in substrate affinity, Km deviates only slightly from that of the wild-type enzyme, Vmax is reduced to 5% of the wild-type enzyme); Rattus norvegicus [Arand 1996]
- H374K (site directed mutagenesis, inactive or nearly inactive mutant); Aspergillus niger [Arand 1999]
- H374N (site directed mutagenesis, inactive or nearly inactive mutant); Aspergillus niger [Arand 1999]
- H374S (site directed mutagenesis, inactive or nearly inactive mutant, recombinantly expressed mutant enzyme is not soluble but remains in the particulate fraction of Escherichia coli cells); Aspergillus niger [Arand 1999]
- H431S (mutation of His431 results in total loss of activity, the mutant can form the intermediate but cannot hydrolyze it); Mus musculus [Morisseau 2005]
- H517Y/C521Y (no activity); Rattus norvegicus [Arand 1996]
- H523D (no activity); Rattus norvegicus [Arand 1996]
- H523Q (0.1% of the activity of the wild-type enzyme with trans-stilbene oxide); Mus musculus [Pinot 1995]
- K160A the mutation results in a complete loss of the phosphatase activity of sEH, the N-terminal domain has phosphatase activity, the C-terminal domain has epoxide hydrolase activity; Homo sapiens [Cronin 2008]
- K160N the mutation results in a complete loss of the phosphatase activity of sEH, the N-terminal domain has phosphatase activity, the C-terminal domain has epoxide hydrolase activity; Homo sapiens [Cronin 2008]
- K160R the mutation results in a complete loss of the phosphatase activity of sEH, the N-terminal domain has phosphatase activity, the C-terminal domain has epoxide hydrolase activity; Homo sapiens [Cronin 2008]
- K55R (a naturally occuring polymorphism, the substitutions results in an enzyme with increased epoxide hydrolase activity, the mutation is associated with with ischemic stroke risk); Homo sapiens [Iliff 2009]
- K55R (naturally occuring polymorphism, rs41507953, the mutation is not associated with restenosis after percutaneous coronary intervention, with incidence of coronary heart disease, or with an increased risk of hypertension and therefore, can not serve as a predictor for risk of coronary heart disease or restenosis after percutaneous coronary intervention); Homo sapiens [Kullmann 2009]
- K55R (single nucleotide polymorphisms of gene EPHX2, the mutation leads to slightly reduced cell death); Mus musculus [Merkel 2010]
- K55R (site-directed mutagenesis, the mutant shows a hydrolase/phosphatase ratio of 1.9, compared to the wild-type ratio of 1.0); Homo sapiens [Srivastava 2004]
- K55R (the mutant has a significantly higher phosphatase activity than wild type); Homo sapiens [Morisseau 2014]
- K55R (the mutant has reduced phosphatase activity compared to the wild type. The mutant is associated with the risk of developing coronary heart disease in Caucasians, but not African Americans); Homo sapiens [Harris 2013]
- K55R (the sEH variant K55R has increased epoxide hydrolase activity and is associated with coronary artery disease); Homo sapiens, Mus musculus [Decker 2009]
- N123D the mutation results in a complete loss of the phosphatase activity of sEH, the N-terminal domain has phosphatase activity, the C-terminal domain has epoxide hydrolase activity; Homo sapiens [Cronin 2008]
- N124D mutant with strongly reduced phosphatase activity of she, the N-terminal domain has phosphatase activity, the C-terminal domain has epoxide hydrolase activity; Homo sapiens [Cronin 2008]
- N189A the mutation results in a complete loss of the phosphatase activity of sEH, the N-terminal domain has phosphatase activity, the C-terminal domain has epoxide hydrolase activity; Homo sapiens [Cronin 2008]
- N189D the mutation results in a complete loss of the phosphatase activity of sEH, the N-terminal domain has phosphatase activity, the C-terminal domain has epoxide hydrolase activity; Homo sapiens [Cronin 2008]
- N29T/H146R (the mutant shows strongly reduced hydrolase activity and does not have phosphatase activity); Xenopus laevis [Purba 2014]
- N29T/H146R/G11D (the mutant shows strongly reduced hydrolase activity and does not have phosphatase activity); Xenopus laevis [Purba 2014]
- Q134A (the Ki-value for phenylacetamide is 67fold higher than the Ki-value of the wild-type enzyme. The ratio of turnover number to KM-value for (R)-styrene oxide is 10fold lower than that of the wild-type enzyme. The ratio of turnover number to KM-value for (S)-styrene oxide is 25fold lower than that of the wild-type enzyme. The ratio of turnover number to KM-value for (R)-p-nitrostyrene oxide is 4fold lower than that of the wild-type enzyme. The ratio of turnover number to KM-value for (R)-p-nitrostyrene oxide is 13fold lower than that of the wild-type enzyme); Agrobacterium tumefaciens [Rink 2000]
- R103C (single nucleotide polymorphisms of gene EPHX2, the mutation leads to slightly reduced cell death); Mus musculus [Merkel 2010]
- R103C (site-directed mutagenesis, the mutant shows a hydrolase/phosphatase ratio of 1.3, compared to the wild-type ratio of 1.0); Homo sapiens [Srivastava 2004]
- R103C (the mutant has a significantly lower phosphatase activity than wild type); Homo sapiens [Morisseau 2014]
- R103C/R287Q (single nucleotide polymorphisms of gene EPHX2, the mutation leads to slightly reduced cell death); Mus musculus [Merkel 2010]
- R103C/R287Q (site-directed mutagenesis, the mutant shows a hydrolase/phosphatase ratio of 1.2, compared to the wild-type ratio of 1.0); Homo sapiens [Srivastava 2004]
- R287E (naturally occuring mutation of gene EPXH2 leads to elevated plasma cholesterol and triglycerides); Homo sapiens [Newman 2005]
- R287E (the mutant is almost inactive); Homo sapiens [Nelson 2013]
- R287Q (a naturally occuring polymorphism, the substitutions results in an enzyme with reduced epoxide hydrolase activity); Homo sapiens [Iliff 2009]
- R287Q (naturally occuring mutation of gene EPXH2 leads to elevated risk of coronary artery calcification found in African Americans); Homo sapiens [Newman 2005]
- R287Q (single nucleotide polymorphisms of gene EPHX2, leads to improved tolerance against ischemia in vitro, and inhibition of sEH preserves cardiomyocyte viability, mechanism, overview); Mus musculus [Merkel 2010]
- R287Q (site-directed mutagenesis, the mutant shows the same hydrolase/phosphatase ratio of 1.0 as the wild-type, but reduced stability at 37°C); Homo sapiens [Srivastava 2004]
- R287Q (the R287Q mutation results in sEH protein with reduced stability and reduced epoxide hydrolase activity, as well as decreased ability of homodimer formation); Homo sapiens, Mus musculus [Decker 2009]
- R287Q (the mutant enzyme is less stable than the wild type sEH); Homo sapiens [Luo 2008]
- R287Q (the mutant has decreased epoxide hydrolase and phosphatase activity compared to the wild type. The mutant is associated with lower vascular resistance in response to bradykinin in black, but not white Americans); Homo sapiens [Harris 2013]
- R287Q (the mutant shows lower hydrolase activity than the wild type enzyme); Mus musculus, Homo sapiens [EnayetAllah 2008]
- R287Q (the mutation affects enzyme activity through reducing formation of a catalytically active dimer. The mutant has a significantly lower phosphatase activity than wild type); Homo sapiens [Morisseau 2014]
- R287Q (the mutation reduces the activity of sEH, there is an association with increased risk for ischemic stroke for the 287Q allele); Homo sapiens [Gschwendtner 2008]
- R287Q (the mutation reduces the enzyme hydrolase activity); Homo sapiens [Nelson 2013]
- R287Q (the polymorphism is associated with carotid artery calcified plaque in European American families); Homo sapiens [Burdon 2008]
- S402R (a naturally occuring polymorphism, the substitutions results in an enzyme with reduced epoxide hydrolase activity); Homo sapiens [Iliff 2009]
- T123A mutant with strongly reduced phosphatase activity of she, the N-terminal domain has phosphatase activity, the C-terminal domain has epoxide hydrolase activity; Homo sapiens [Cronin 2008]
- T123N mutant with strongly reduced phosphatase activity of sEH, the N-terminal domain has phosphatase activity, the C-terminal domain has epoxide hydrolase activity; Homo sapiens [Cronin 2008]
- V422A (site-directed mutagenesis, the mutant shows a hydrolase/phosphatase ratio of 0.8, compared to the wild-type ratio of 1.0); Homo sapiens [Srivastava 2004]
- W334F (7fold increase in Km-value, 2fold enhanced Vmax); Rattus norvegicus [Arand 1996]
- W540L (no activity); Rattus norvegicus [Arand 1996]
- W540L (strong decrease in enzymatic activity due to a change in substrate affinity, Km deviates only slightly from that of the wild-type enzyme); Rattus norvegicus [Arand 1996]
- W540S (no activity); Rattus norvegicus [Arand 1996]
- Y152F (rate of irreversible inactivation for wild-type enzyme increases rapidly above pH 10, but the inactivation rates for Y215F and Y152F mutant remain low at increasing pH. The Ki-value for phenylacetamide is 67fold higher than the Ki-value of the wild-type enzyme); Agrobacterium tumefaciens [Rink 2000]
- Y152F/Y215F (mutant enzyme with low activity, more thermostable than wild-type enzyme); Agrobacterium tumefaciens [Rink 2000]
- Y215A (enzyme has lower enantioselectivity for styrene oxide and p-nitrostyrene oxide than the wild-type enzyme. The Ki-value for phenylacetamide is 9fold higher than the Ki-value of the wild-type enzyme. The ratio of turnover number to KM-value for (R)-styrene oxide is 2667fold lower than that of the wild-type enzyme. The ratio of turnover number to KM-value for (S)-styrene oxide is 2000fold lower than that of the wild-type enzyme. The ratio of turnover number to KM-value for (R)-p-nitrostyrene oxide is 486fold lower than that of the wild-type enzyme. The ratio of turnover number to KM-value for (R)-p-nitrostyrene oxide is 77fold lower than that of the wild-type enzyme); Agrobacterium tumefaciens [Rink 2000]
- Y215F (more thermostable than wild-type enzyme. Rate of irreversible inactivation for wild-type enzyme increases rapidly above pH 10, but the inactivation rates for Y215F and Y152F mutant remain low at increasing pH. The Ki-value for phenylacetamide is 25fold higher than the Ki-value of the wild-type enzyme); Agrobacterium tumefaciens [Rink 2000]
- Y381F (crystallization data, optimized transition state distances. Stronger preference for attack at the benzylic position than mutant Y465F); Homo sapiens [Hopmann 2006]
- Y381F (site-directed mutagenesis, mutant shows 90% reduced activity); Mus musculus [Morisseau 2005]
- Y381F/Y465F (crystallization data, optimized transition state distances); Homo sapiens [Hopmann 2006]
- Y383F (site-directed mutagenesis, the mutant shows abolished sEH activity); Mus musculus, Homo sapiens [Barbosa-Sicard 2009]
- Y465F (crystallization data, optimized transition state distances. Stronger preference for attack at the terminal position than mutant Y381F); Homo sapiens [Hopmann 2006]
- Y465F (site-directed mutagenesis, mutant enzyme shows phosphatase, but no epoxide hydrolase activity); Homo sapiens [Newman 2003]
- Y465F (site-directed mutagenesis, mutant shows 90% reduced activity); Mus musculus [Morisseau 2005]
- Y466F (site-directed mutagenesis, the mutant shows abolished sEH activity); Mus musculus, Homo sapiens [Barbosa-Sicard 2009]

Subunits:
- each monomer is comprised of two distinct structural domains, linked by a proline-rich segment, the 35 kDa C-terminal domain displays epoxide hydrolase activity, while the N-terminal domain exhibits phosphatase activity; Homo sapiens, Mus musculus [Qiu 2011]
- peptide mapping; Homo sapiens, Rattus norvegicus [Wang 1982]
- quarternary structure; Mus musculus, Rattus norvegicus [Morisseau 2005]
- quarternary structure, monomers interact in a head-to-tail manner, the enzyme contains the DXDX(T/V) motif; Homo sapiens [Morisseau 2005]
- structure analysis, amino acid sequence analysis and comparisons, the enzyme forms an alpha/beta hydrolase fold; Rattus norvegicus [Lacourciere 1994]
- the 25 kDa C-terminal part, with a different hydrolase alpha/beta-fold, harbors the epoxide hydrolase activity, the enzyme's phosphatase activity of EC3.1.3.76 is located at the 35 kDa N-terminal part which has a alpha/beta-fold, structure analysis; Homo sapiens, Rattus norvegicus, Mus musculus [Cronin 2003]
- the 25 kDa C-terminal part, with a hydrolase alpha/beta-fold, harbors the epoxide hydrolase activity, the enzyme's phosphatase activity of EC3.1.3.76 is located at the 35 kDa N-terminal part which has a different alpha/beta-fold, quarternary structure analysis, structure-mechanism relationship; Homo sapiens [Gomez 2004]
- the 25 kDa C-terminal part, with a hydrolase alpha/beta-fold, harbors the epoxide hydrolase activity, the enzyme's phosphatase activity of EC3.1.3.76 is located at the 35 kDa N-terminal part which has a different alpha/beta-fold, structure analysis; Homo sapiens [Newman 2003]
- the C-terminal domain catalyzes epoxy fatty acid hydrolysis, the N-terminal catalytic domain has also phosphatase activity with specificity for fatty acid diol phosphates; Cavia porcellus, Homo sapiens, Rattus norvegicus, Sus scrofa, Oryctolagus cuniculus, Mesocricetus auratus, Equus caballus, Macaca mulatta, Papio sp., Mus musculus [Newman 2005]
- the C-terminal part harbors the epoxide hydrolase activity, the enzyme's phosphatase activity of EC 3.1.3.76 is located at the N-terminal part, Arg287 may be involved in formation of the quaternary enzyme structure; Homo sapiens [Srivastava 2004]
- the C-terminal part, with a hydrolase alpha/beta-fold, harbors the epoxide hydrolase activity, the enzyme's phosphatase activity of EC3.1.3.76 is located at the N-terminal part which has a different alpha/beta-fold; Homo sapiens [Enayetallah 2006b]
- the enzyme contains an N-terminal transit peptide; Glycine max [Arahira 2000]
- the enzyme has no N-terminal membrane anchor in contrast to the microsomal epoxide hydrolase, EC 3.3.2.9; Aspergillus niger [Arand 1999]
- x * 32140, calculation from nucleotide sequence; Corynebacterium sp. [Misawa 1998]
- x * 37000, SDS-PAGE; Arabidopsis thaliana [Bellevik 2002b]
- x * 38000, recombinant enzyme from insect cells, SDS-PAGE; Solanum tuberosum [Stapleton 1994]
- x * 38061, MALDI-TOF; Arabidopsis thaliana [Bellevik 2002b]
- x * 39498, sequence calculation; Homo sapiens [Abis 2019]
- x * 49000, SDS-PAGE; Homo sapiens, Rattus norvegicus [Thomas 1990]
- x * 50000, SDS-PAGE; Rattus norvegicus [Wang 1982]
- x * 60000, SDS-PAGE; Mus musculus, Cavia porcellus [Meijer 1988, Miki 1989]
- x * 61500, SDS-PAGE; Mus musculus [Shin 2005]
- x * 63000, recombinant enzyme, SDS-PAGE; Gallus gallus [Harris 2006]
- x * 64800, SDS-PAGE; Danio rerio [Woo 2012a]
- x * 64800, recombinant His-tagged enzyme, SDS-PAGE; Danio rerio [Woo 2012b]
- x * 65000, SDS-PAGE; Rattus norvegicus [DuTeaux 2004]
- dimer; Homo sapiens, Rattus norvegicus, Mus musculus [Cronin 2003]
- dimer (2 * 32000, SDS-PAGE); Glycine max [Blee 1992]
- dimer (2 * 57000, SDS-PAGE); Oryctolagus cuniculus [Waechter 1982]
- dimer (2 * 58000, SDS-PAGE); Mus musculus [Prestwich 1985]
- dimer (2 * 59000, SDS-PAGE); Mus musculus [Gill 1983]
- dimer (2 * 60000, SDS-PAGE); Mus musculus, Rattus norvegicus, Homo sapiens [Meijer 1985a, Schladt 1988a, Morisseau 2000, Thomas 1990]
- dimer (2 * 62000, about); Cavia porcellus, Homo sapiens, Rattus norvegicus, Sus scrofa, Oryctolagus cuniculus, Mesocricetus auratus, Equus caballus, Macaca mulatta, Papio sp., Mus musculus [Newman 2005]
- dimer (the monomer of the antiparallel sEH homodimer consists of two globular proteins connected through a bridge containing excess proline, and each protein possesses its own domain (C-terminal epoxide hydrolase and N-terminal phosphatase) for binding to various substrates); Homo sapiens [Butov 2017b]
- homodimer; Homo sapiens, Mus musculus [Decker 2009, Morisseau 2014]
- homodimer (2 * 62000); Homo sapiens, Mus musculus, Mammalia [Qiu 2011, Revermann 2010b, Marino 2009]
- homodimer (2 * 62000, SDS-PAGE); Homo sapiens [Harris 2013]
- homodimer (2 * 62500); Homo sapiens [Morisseau 2008]
- homodimer (2 * 80000, SDS-PAGE, dimerization is required for enzymatic activity); Homo sapiens [Nelson 2013]
- monomer; Mus musculus, Homo sapiens [Morisseau 2000]
- monomer (1 * 33000, recombinant enzyme, SDS-PAGE, 1 * 36171, recombinant and native enzymes, mass spectrometry, 1 * 36000, native enzyme, sedimentation equilibrium analysis); Glycine max [Arahira 2000]
- monomer (1 * 36000, SDS-PAGE); Arabidopsis thaliana, cress [Morisseau 2000]
- monomer (1 * 37000, SDS-PAGE); Brassica napus [Bellevik 2002a]
- monomer (1 * 39000, SDS-PAGE); Solanum tuberosum [Morisseau 2000]
- monomer (1 * 57900, SDS-PAGE); Homo sapiens [Dietze 1990]
- monomer (1 * 59000, SDS-PAGE); Mus musculus [Chang 1991]
- monomer (1 * 59000, monomeric and dimeric enzyme forms retain catalytic activity, SDS-PAGE); Mus musculus [Hammock 1986]
- monomer (1 * 60700, uninduced murine liver, SDS-PAGE); Mus musculus [Dietze 1990]
- monomer (1 * 62500); Homo sapiens [Morisseau 2005]
- monomer (1 * 62600, induced murine liver, SDS-PAGE); Mus musculus [Dietze 1990]
- monomer or dimer (n * 35000, about); Solanum tuberosum, Glycine max, Arabidopsis thaliana, Ricinus communis [Newman 2005]
- monomer or dimer (n * 58000, SDS-PAGE); Homo sapiens [Wang 1982]
- monomer or dimer (x * 35000, about); Vicia sativa, Triticum aestivum, Spinacia oleracea, Nicotiana tabacum, Brassica napus, Apium graveolens, Oryza sativa, Ananas comosus, Euphorbia lagascae, Citrus jambhiri, Malus pumila [Newman 2005]
- tetramer (4 * 45000, SDS-PAGE); Aspergillus niger [Morisseau 1999]

References:
[Waechter 1982] Waechter, F.; Merdes, M.; Bieri, F.; Staeubli, W.; Bentley, P. Purification and characterization of a soluble epoxide hydrolase from rabbit liver (1982), Eur. J. Biochem., 125, 457-461.
[Wang 1982] Wang, P.; Meijer, J.; Guengerich, F.P. Purification of human liver cytosolic epoxide hydrolase and comparison to the microsomal enzyme (1982), Biochemistry, 21, 5769-5776.
[Gill 1983] Gill, S.S. Purification of mouse liver cytosolic epoxide hydrolase (1983), Biochem. Biophys. Res. Commun., 112, 763-769.
[Meijer 1985a] Meijer, J.; Depierre, J.W. Properties of cytosolic epoxide hydrolase purified from the liver of untreated and clofibrate-treated mice. Purification procedure and physiochemical characterization of the pure enzymes (1985), Eur. J. Biochem., 148, 421-430.
[Prestwich 1985] Prestwich, G.D.; Hammock, B.D. Rapid purification of cytosolic epoxide hydrolase from normal and clofibrate-treated animals by affinity chromatography (1985), Proc. Natl. Acad. Sci. USA, 82, 1663-1667.
[Hammock 1986] Hammock, B.D.; Prestwich, G.D.; Loury, D.N.; Cheung, P.Y.K.; Eng, W.S.; Park, S.K.; Moody, D.E.; Silva, M.H.; Wixtrom, R.N. Comparison of crude and affinity purified cytosolic epoxide hydrolases from hepatic tissue of control and clofibrate-fed mice (1986), Arch. Biochem. Biophys., 244, 292-309.
[Meijer 1988] Meijer, J.; DePierre, J.W. Cytosolic epoxide hydrolase (1988), Chem. Biol. Interact., 64, 207-249.
[Schladt 1988a] Schladt, L.; Hartman, R.; Woerner, W.; Thomas, H.; Oesch, F. Purification and characterization of rat-liver cytosolic epoxide hydrolase (1988), Eur. J. Biochem., 176, 31-37.
[Miki 1989] Miki, I.; Shimizu, T.; Seyama, Y.; Kitamura, S.; Yamaguchi, K.; Sano, H.; Ueno, H.; Hiratsuka, A.; Watanabe, T. Enzymic conversion of 11,12-leukotriene A4 to 11,12-dihydroxy-5,14-cis-7,9-trans-eicosatetraenoic acid. Purification of an epoxide hydrolase from the guinea pig liver cytosol (1989), J. Biol. Chem., 264, 5799-5805.
[Arand 1996] Arand, M.; Wagner, H.; Oesch, F. Asp333, Asp495, and His523 form the catalytic triad of rat soluble epoxide hydrolase (1996), J. Biol. Chem., 271, 4223-4229.
[Pinot 1995] Pinot, F.; Grant, D.F.; Beetham, J.K.; Parker, A.G.; Borhan, B.; Landt, S.; Jones, A.D.; Hammock, B.D. Molecular and biochemical evidence for the involvement of the Asp-333-His-523 pair in the catalytic mechanism of soluble epoxide hydrolase (1995), J. Biol. Chem., 270, 7968-7974.
[Blee 1992] Blee, E.; Schuber, F. Occurence of fatty acid epoxide hydrolases in soybean (Glycine max) (1992), Biochem. J., 282, 711-714.
[Morisseau 1999] Morisseau, C.; Archelas, A.; Guitton, C.; Faucher, D.; Furstoss, R.; Baratti, J.C. Purification and characterization of a highly enantioselective epoxide hydrolase from Aspergillus niger (1999), Eur. J. Biochem., 263, 386-395.
[Misawa 1998] Misawa, E.; Chan Kwo Chion, C.K.C.; Archer, I.V.; Woodland, M.P.; Zhou, N.Z.; Carter, S.F.; Widdowson, D.A.; Leak, D.J. Characterisation of a catabolic epoxide hydrolase from a Corynebacterium sp. (1998), Eur. J. Biochem., 253, 173-183.
[Chang 1991] Chang, C.; Gill, S.S. Purification and characterization of an epoxide hydrolase from the peroxisomal fraction of mouse liver (1991), Arch. Biochem. Biophys., 285, 276-284.
[Dietze 1990] Dietze, E.C.; Magdalou, J.; Hammock, B.D. Human and murine cytosolic epoxide hydrolase: Physical and structural properties (1990), Int. J. Biochem., 22, 461-470.
[Morisseau 2000] Morisseau, C.; Beetham, J.K.; Pinot, F.; Debernard, S.; Newman, J.W.; Hammock, B.D. Cress and potato soluble epoxide hydrolases: purification, biochemical characterization, and comparison to mammalian enzymes (2000), Arch. Biochem. Biophys., 378, 321-332.
[Thomas 1990] Thomas, H.; Schladt, L.; Doehmer, J.; Knehr, M.; Oesch, F. Rat and human liver cytosolic epoxide hydrolases: evidence for multiple forms at the level of protein and mRNA (1990), Environ. Health Perspect., 88, 49-55.
[Summerer 2002] Summerer, S.; Hanano, A.; Utsumi, S.; Arand, M.; Schuber, F.; Blee, E. Stereochemical features of the hydrolysis of 9,10-epoxystearic acid catalysed by plant and mammalian epoxide hydrolases (2002), Biochem. J., 366, 471-480.
[Rink 2000] Rink, R.; Kingma, J.; Lutje Spelberg, J.H.; Janssen, D.B. Tyrosine residues serve as proton donor in the catalytic mechanism of epoxide hydrolase from Agrobacterium radiobacter (2000), Biochemistry, 39, 5600-5613.
[Gomez 2004] Gomez, G.A.; Morisseau, C.; Hammock, B.D.; Christianson, D.W. Structure of human epoxide hydrolase reveals mechanistic inferences on bifunctional catalysis in epoxide and phosphate ester hydrolysis (2004), Biochemistry, 43, 4716-4723.
[Bellevik 2002a] Bellevik, S.; Zhang, J.; Meijer, J. Brassica napus soluble epoxide hydrolase (BNSEH1) (2002), Eur. J. Biochem., 269, 5295-5302.
[Newman 2003] Newman, J.W.; Morisseau, C.; Harris, T.R.; Hammock, B.D. The soluble epoxide hydrolase encoded by EPXH2 is a bifunctional enzyme with novel lipid phosphate phosphatase activity (2003), Proc. Natl. Acad. Sci. USA, 100, 1558-1563.
[Bellevik 2002b] Bellevik, S.; Summerer, S.; Meijer, J. Overexpression of Arabidopsis thaliana soluble epoxide hydrolase 1 in Pichia pastoris and characterisation of the recombinant enzyme (2002), Protein Expr. Purif., 26, 65-70.
[DuTeaux 2004] DuTeaux, S.B.; Newman, J.W.; Morisseau, C.; Fairbairn, E.A.; Jelks, K.; Hammock, B.D.; Miller, M.G. Epoxide hydrolases in the rat epididymis: possible roles in xenobiotic and endogenous fatty acid metabolism (2004), Toxicol. Sci., 78, 187-195.
[Shin 2005] Shin, J.H.; Engidawork, E.; Delabar, J.M.; Lubec, G. Identification and characterization of soluble epoxide hydrolase in mouse brain by a robust protein biocehmical method (2005), Amino Acids, 28, 63-69.
[Morisseau 2005] Morisseau, C.; Hammock, B.D. Epoxide hydrolases: mechanisms, inhibitor designs, and biological roles (2005), Annu. Rev. Pharmacol. Toxicol., 45, 311-333.
[Srivastava 2004] Srivastava, P.K.; Sharma, V.K.; Kalonia, D.S.; Grant, D.F. Polymorphisms in human soluble epoxide hydrolase: effects on enzyme activity, enzyme stability, and quarternary structure (2004), Arch. Biochem. Biophys., 427, 164-169.
[Arand 1999] Arand, M.; Hemmer, H.; Duerk, H.; Barattis, J.; Archelas, A.; Furstoss, R. Cloning and molecular characterization of a soluble epoxide hydrolase from Aspergillus niger that is related to mammalian microsomal epoxide hydrolase (1999), Biochem. J., 344, 273-280.
[Lacourciere 1994] Lacourciere, G.M.; Armstrong, R.N. Microsomal ans soluble epoxide hydrolases are members of the same family of C-X bond hydrolase enzymes (1994), Chem. Res. Toxicol., 7, 121-124.
[Arahira 2000] Arahira, M.; Nong, V.H.; Udaka, K.; Fukazawa, C. Purification, molecular cloning and ethylene-inducible expression of a soluble-type epoxide hydrolase from soybean (Glycine max [L.] Merr.) (2000), Eur. J. Biochem., 267, 2649-2657.
[Enayetallah 2006b] Enayetallah, A.E.; French, R.A.; Barber, M.; Grant, D.F. Cell-specific subcellular localization of soluble epoxide hydrolase in human tissues (2006), J. Histochem. Cytochem., 54, 329-335.
[Stapleton 1994] Stapleton, A.; Beetham, J.K.; Pinot, F.; Garbarino, J.E.; Rockhold, D.R.; Friedman, M.; Hammock, B.D.; Belknap, W.R. Cloning and expression of soluble epoxide hydrolase from potato (1994), Plant J., 6, 251-258.
[Harris 2006] Harris, T.R.; Morisseau, C.; Walzem, R.L.; Ma, S.J.; Hammock, B.D. The cloning and characterization of a soluble epoxide hydrolase in chicken (2006), Poult. Sci., 85, 278-287.
[Cronin 2003] Cronin, A.; Mowbray, S.; Duerk, H.; Homburg, S.; Fleming, I.; Fisslthaler, B.; Oesch, F.; Arand, M. The N-terminal domain of mammalian soluble epoxide hydrolase is a phosphatase (2003), Proc. Natl. Acad. Sci. USA, 100, 1552-1557.
[Newman 2005] Newman, J.W.; Morisseau, C.; Hammock, B.D. Epoxide hydrolases: their roles and interactions with lipid metabolism (2005), Prog. Lipid Res., 44, 1-51.
[Hopmann 2006] Hopmann, K.H.; Himo, F. Insights into the reaction mechanism of soluble epoxide hydrolase from theoretical active site mutants (2006), J. Phys. Chem. B, 110, 21299-21310.
[Decker 2009] Decker, M.; Arand, M.; Cronin, A. Mammalian epoxide hydrolases in xenobiotic metabolism and signalling (2009), Arch. Toxicol., 83, 297-318.
[Burdon 2008] Burdon, K.P.; Lehtinen, A.B.; Langefeld, C.D.; Carr, J.J.; Rich, S.S.; Freedman, B.I.; Herrington, D.; Bowden, D.W. Genetic analysis of the soluble epoxide hydrolase gene, EPHX2, in subclinical cardiovascular disease in the Diabetes Heart Study (2008), Diab. Vasc. Dis. Res., 5, 128-134.
[EnayetAllah 2008] EnayetAllah, A.E.; Luria, A.; Luo, B.; Tsai, H.J.; Sura, P.; Hammock, B.D.; Grant, D.F. Opposite regulation of cholesterol levels by the phosphatase and hydrolase domains of soluble epoxide hydrolase (2008), J. Biol. Chem., 283, 36592-36598.
[Luo 2008] Luo, B.; Norris, C.; Bolstad, E.S.; Knecht, D.A.; Grant, D.F. Protein quaternary structure and expression levels contribute to peroxisomal-targeting-sequence-1-mediated peroxisomal import of human soluble epoxide hydrolase (2008), J. Mol. Biol., 380, 31-41.
[Cronin 2008] Cronin, A.; Homburg, S.; Duerk, H.; Richter, I.; Adamska, M.; Frere, F.; Arand, M. Insights into the catalytic mechanism of human sEH phosphatase by site-directed mutagenesis and LC-MS/MS analysis (2008), J. Mol. Biol., 383, 627-640.
[Morisseau 2008] Morisseau, C.; Hammock, B.D. Gerry Brooks and epoxide hydrolases: four decades to a pharmaceutical (2008), Pest Manag. Sci., 64, 594-609.
[Zhang 2008] Zhang, L.; Ding, H.; Yan, J.; Hui, R.; Wang, W.; Kissling, G.E.; Zeldin, D.C.; Wang, D.W. Genetic variation in cytochrome P450 2J2 and soluble epoxide hydrolase and risk of ischemic stroke in a Chinese population (2008), Pharmacogenet. Genomics, 18, 45-51.
[Gschwendtner 2008] Gschwendtner, A.; Ripke, S.; Freilinger, T.; Lichtner, P.; Mueller-Myhsok, B.; Wichmann, H.E.; Meitinger, T.; Dichgans, M. Genetic variation in soluble epoxide hydrolase (EPHX2) is associated with an increased risk of ischemic stroke in white Europeans (2008), Stroke, 39, 1593-1596.
[Merkel 2010] Merkel, M.J.; Liu, L.; Cao, Z.; Packwood, W.; Young, J.; Alkayed, N.J.; Van Winkle, D.M. Inhibition of soluble epoxide hydrolase preserves cardiomyocytes: role of STAT3 signaling (2010), Am. J. Physiol. Heart Circ. Physiol., 298, H679-H687.
[Oguro 2009a] Oguro, A.; Sakamoto, K.; Suzuki, S.; Imaoka, S. Contribution of hydrolase and phosphatase domains in soluble epoxide hydrolase to vascular endothelial growth factor expression and cell growth (2009), Biol. Pharm. Bull., 32, 1962-1967.
[Kullmann 2009] Kullmann, S.; Binner, P.; Rackebrandt, K.; Huge, A.; Haltern, G.; Lankisch, M.; Fueth, R.; von Hodenberg, E.; Bestehorn, H.P.; Scheffold, T. Variation in the human soluble epoxide hydrolase gene and risk of restenosis after percutaneous coronary intervention (2009), BMC Cardiovasc. Disord., 9, 48.
[Qiu 2011] Qiu, H.; Li, N.; Liu, J.Y.; Harris, T.R.; Hammock, B.D.; Chiamvimonvat, N. Soluble epoxide hydrolase inhibitors and heart failure (2011), Cardiovasc. Ther., 29, 99-111.
[Wang 2010] Wang, Y.X.; Ulu, A.; Zhang, L.N.; Hammock, B. Soluble epoxide hydrolase in atherosclerosis (2010), Curr. Atheroscler. Rep., 12, 174-183.
[Revermann 2010b] Revermann, M. Pharmacological inhibition of the soluble epoxide hydrolase-from mouse to man (2010), Curr. Opin. Pharmacol., 10, 173-178.
[Marino 2009] Marino, J.P. Soluble epoxide hydrolase, a target with multiple opportunities for cardiovascular drug discovery (2009), Curr. Top. Med. Chem., 9, 452-463.
[Iliff 2009] Iliff, J.J.; Alkayed, N.J. Soluble epoxide hydrolase inhibition: targeting multiple mechanisms of ischemic brain injury with a single agent (2009), Future Neurol., 4, 179-199.
[Barbosa-Sicard 2009] Barbosa-Sicard, E.; Froemel, T.; Keserue, B.; Brandes, R.P.; Morisseau, C.; Hammock, B.D.; Braun, T.; Krueger, M.; Fleming, I. Inhibition of the soluble epoxide hydrolase by tyrosine nitration (2009), J. Biol. Chem., 284, 28156-28163.
[Purba 2014] Purba, E.R.; Oguro, A.; Imaoka, S. Isolation and characterization of Xenopus soluble epoxide hydrolase (2014), Biochim. Biophys. Acta, 1841, 954-962.
[Harris 2013] Harris, T.R.; Hammock, B.D. Soluble epoxide hydrolase: gene structure, expression and deletion (2013), Gene, 526, 61-74.
[Nelson 2013] Nelson, J.W.; Subrahmanyan, R.M.; Summers, S.A.; Xiao, X.; Alkayed, N.J. Soluble epoxide hydrolase dimerization is required for hydrolase activity (2013), J. Biol. Chem., 288, 7697-7703.
[Woo 2012a] Woo, M.; Kim, H.; Lee, E. Development and characterization of recombinant whole cells expressing the soluble epoxide hydrolase of Danio rerio and its variant for enantioselective resolution of racemic styrene oxides (2012), J. Indust. Eng. Chem., 18, 384-391.
[Morisseau 2014] Morisseau, C.; Wecksler, A.T.; Deng, C.; Dong, H.; Yang, J.; Lee, K.S.; Kodani, S.D.; Hammock, B.D. Effect of soluble epoxide hydrolase polymorphism on substrate and inhibitor selectivity and dimer formation (2014), J. Lipid Res., 55, 1131-1138.
[Woo 2012b] Woo, M.H.;Kim, H.S.; Lee, E.Y. Development and characterization of recombinant whole cells expressing the soluble epoxide hydrolase of Danio rerio and its variant for enantioselective resolution of racemic styrene oxides (2012), J. Ind. Eng. Chem., 18, 384-391 .
[Abis 2019] Abis, G.; Charles, R.L.; Eaton, P.; Conte, M.R. Expression, purification, and characterisation of human soluble epoxide hydrolase (hsEH) and of its functional C-terminal domain (2019), Protein Expr. Purif., 153, 105-113 .
[Butov 2017b] Butov, G.; Burmistrov, V.; D'yachenko, V. Synthesis and properties of symmetrical N,N-bis(R-adamantan-1-yl)ureas as target-oriented soluble epoxide hydrolase (sEH) inhibitors (2017), Russ. J. Org. Chem., 53, 977-980 .